Polyamine pathway with five known polyaminopathies are shown in blue text boxes
Genetic and Phenotypic Features of the Five Known Polyaminopathies: A Critical Narrative Review. Elizabeth A. VanSickle, et al. Am J Med Genet A. 2026 May;200(5). PMC13270430, F1

Polyamine pathway with five known polyaminopathies are shown in blue text boxes. Associated genes are shown in red text. Other polyamine-associated gene products are in blue text. Image created with BioRender

Automatic matches of the figure's words to Homo sapiens gene names (unchecked): ARG1, DHPS, MYC, AMD1, DOHH, ODC1, PAOX, SRM, EIF5A, SAT1, SMS, SMOX, SLC3A2
